ME2: pathway-derived functional interactions
Reactome functional interaction network. Organism: Homo sapiens.

- ME2 is acted on by [expression control] CREB1, JUN, TFAP2A.
- ME2 is functionally linked, without direction, to [same complex, shared input] CLPP, CLPX, LONP1.